PDGF receptor alpha - PDGF-BB complex
Organism: Homo sapiens
Complex Portal accession: CPX-2884
Also called: PDGFRA-PDGFB heterotetramer; PDGFRA-PDGFB complex; PDGFR alpha - PDGF-BB heterotetramer; PDGFR alpha - PDGF-BB complex; PDGF receptor alpha - PDGF-BB heterotetramer
Assembly: Heterotetramer

Platelet-derived growth factor (PDGF) receptor alpha (PDGFRalpha) that is activated by its bound ligand, PDGF B-chain. PDGFRalpha is a tyrosine-protein kinase that acts as a cell-surface receptor for PDGFB, and its related A- and C-chains, PDGFA (P04085) and PDGFC (Q9NRA1). It autophosphorylates on multiple tyrosines upon ligand binding initiating several signalling cascades and phosphorylation of downstream targets. Growth factor that plays an essential role in the regulation of embryonic development, cell proliferation, cell migration, survival and chemotaxis. Potent mitogen for cells of mesenchymal origin. Required for normal proliferation and recruitment of pericytes and vascular smooth muscle cells in the central nervous system, skin, lung, heart and placenta. Required for normal blood vessel development, and for normal development of kidney glomeruli. Plays an important role in wound healing.

Properties: Heterotetramer, consisting of a dimeric ligand, PDGF-BB (CPX-1876), and a receptor, PDGFRalpha, that dimerises upon ligand binding.

Gene Ontology: platelet-derived growth factor receptor binding (GO:0005161); growth factor activity (GO:0008083); platelet-derived growth factor receptor-alpha signaling pathway (GO:0035790); platelet-derived growth factor receptor-ligand complex (GO:1990270); peptidyl-tyrosine autophosphorylation (GO:0038083); platelet-derived growth factor alpha-receptor activity (GO:0005018)

Components:
1. PDGFB (Platelet-derived growth factor subunit B, UniProt P01127), 2 copies
2. PDGFRA (Platelet-derived growth factor receptor alpha, UniProt P16234), 2 copies

Disease: Meningioma [MONDO:0016642]: a mostly benign primary tumor of the meninges (arachnoid cap cells), usually located in the supratentorial compartment, commonly appearing in the sixth and seventh decade of life, clinically silent in most cases or causing hyperostosis close to the tumor and resulting in focal bulging and localized pain in less than 10% of cases. Additional features may include headache, seizures, gradual personality changes (apathy and dementia), anosmia, impaired vision, exophthalmos, hearing loss, ataxia, dysmetria, hypotonia, nystagmus, and rarely spontaneous bleeding.; Dermatofibrosarcoma protuberans (DFSP) [MONDO:0011934]: a rare infiltrating soft tissue sarcoma, generally of low grade malignancy, arising from the dermis of the skin and characteristically associated with a specific chromosomal translocation t(17;22). DFSP can present at any age, including infancy and childhood, but usually presents in the 2nd to 5th decade of life. Between 85 and 90% of tumors are low grade lesions, with the remainder classified as the high grade fibrosarcomatous (FS) type. The lesions typically present as an indurated pink or violet-red plaque or nodular mass on the trunk, proximal extremities, or head and neck region. Growth tends to be slow with local infiltration into deeper tissues and a propensity for local recurrence after excision. However, metastases are rare. Occurrence is sporadic.; Bilateral striopallidodentate calcinosis (Idiopathic basal ganglia calcification) [MONDO:0008947]: Bilateral striopallidodentate calcinosis (BSPDC, also erroneously called Fahr disease) is characterized by the accumulation of calcium deposits in different brain regions, particularly the basal ganglia and dentate nucleus, and is often associated with neurodegeneration.; Myeloid neoplasms associated with eosinophilia and abnormality of PDGFRA, PDGFRB or FGFR1 [MONDO:0015688]; Infantile myofibromatosis (IM) [MONDO:0016824]: a rare benign soft tissue tumor characterized by the development of nodules in the skin, striated muscles, bones, and in exceptional cases, visceral organs, leading to a broad spectrum of clinical symptoms. IM contains myofibroblasts.
EC: 2.7.10.1
PDB structures: 1pdg
Evidence: physical interaction evidence used in manual assertion (ECO:0000353); intact:EBI-9080163
References: PMID 15207811